Reaction: NADH (MNXM10) + H(+) (MNXM1) + vanilpyruvic acid (MNXM8118) = Vanillactic acid (MNXM14582) + NAD(+) (MNXM8)
Mass and charge balanced.
Compounds:
- NADH (MNXM10; chebi:57945), C21H27N7O14P2, charge -2, SMILES NC(=O)C1=CN([C@@H]2O[C@H](COP(=O)([O-])OP(=O)([O-])OC[C@H]3O[C@@H](N4C=NC5=C4N=CN=C5N)[C@H](O)[C@@H]3O)[C@@H](O)[C@H]2O)C=CC1
- H(+) (MNXM1; mnx:PROTON), H, charge 1, SMILES [H+]
- vanilpyruvic acid (MNXM8118; chebi:88402), C10H10O5, charge 0, SMILES COC1=C(O)C=CC(CC(=O)C(=O)O)=C1
- Vanillactic acid (MNXM14582; chebi:88526), C10H12O5, charge 0, SMILES COC1=C(O)C=CC(CC(O)C(=O)O)=C1
- NAD(+) (MNXM8; chebi:57540), C21H26N7O14P2, charge -1, SMILES NC(=O)C1=CC=C[N+]([C@@H]2O[C@H](COP(=O)([O-])OP(=O)([O-])OC[C@H]3O[C@@H](N4C=NC5=C4N=CN=C5N)[C@H](O)[C@@H]3O)[C@@H](O)[C@H]2O)=C1

The same reaction in each source database:
- BiGG: Nicotinamide adenine dinucleotide + Vanil-Lactate = H+ + Nicotinamide adenine dinucleotide - reduced + Vanilpyruvic Acid
- MetaCyc: 3-methoxy-4-hydroxyphenylpyruvate + NADH + H+ <=> 3-methoxy-4-hydroxyphenyllactate + NAD+
- ModelSEED: NADH + H+ + 3-methoxy-4-hydroxyphenylpyruvate = NAD + 3-methoxy-4-hydroxyphenyllactate
- VMH: h + Nicotinamide adenine dinucleotide - reduced + Vanilpyruvic Acid => Nicotinamide adenine dinucleotide + Vanil-Lactate

Names: Formation of Vanil-Lactate; 3-methoxy 4-hydroxyphenylpyruvate reductase; RXN-10872.c

Source identifiers: BiGG VANILLACc, MetaCyc RXN-10872, ModelSEED rxn21170, VMH VANILLACc
MetaNetX MNXR116554
